A mathematical model


Rules and equations
- Palv = Pref + (Valv - VFRC) / ComAlv
- Fbronchiol = (Pbronch - Pbronchiol) / Rbronchiol
- Falv = (Pbronchiol - Palv) / Ralv
- d(Vbronch)/dt = Fmouth - Fbronchiol
- d(Vbronchiol)/dt = Fbronchiol - Falv
- d(Valv)/dt = Falv
- Pmouth = Pscalar * Pdrive
- Fmouth = (Pmouth - Pbronch) / Rbronch
- Pbronch = Pref + (Vbronch - Vbronch0) / ComBronch
- Pbronchiol = Pref + (Vbronchiol - Vbronchiol0) / ComBronchiol

Parameters
VFRC = 3000 ml; Rbronchiol = 0.002 mmHg*sec/ml; Ralv = 0.01 mmHg*sec/ml; Vbronch ml; Pref = 0 mmHg; Pscalar = 10; Pdrive mmHg; ComAlv = 50 ml/mmHg; Vbronch0 = 30 ml; Valv ml; Vbronchiol ml; ComBronchiol = 3 ml/mmHg
ComBronch = 1 ml/mmHg; Rbronch = 0.002 mmHg*sec/ml; Vbronchiol0 = 120 ml

Initial assignments
- Vbronch = Vbronch0
- Vbronchiol = Vbronchiol0
- Valv = VFRC

This is BronchBronchiolAlv_0 (Physiome JSim model).



MODEL NUMBER: 0006 MODEL NAME: BronchBronchiolAlv SHORT DESCRIPTION: This model represents airway with one bronchus, one bronchiole, and an alveolus. END OF MML CODE FIGURE:
Pmouth Rbronch Pbronch Rbronchiol Pbronchiol Ralv Palv ------/\/\/\/\------o------/\/\/\/\-------o------/\/\/\/\----o Fmouth | Fbronchiol | Falv | | | | --- ComBronch --- ComBronchiol --- ComAlv --- Vbronch --- Vbronchiol --- Valv | | | | | | ----- ----- ----- --- --- --- - - - Pref Pref Pref DETAILED DESCRIPTION:
This model represents airway with one bronchus,one bronchiole, and one alveolus. The bronchus has largest resistance and smallest compliance. The bronchiole has smaller resistance and larger compliance than bronchus. The alveolus has the smallest resistance and largest compliance. Air flow is driven by a positive pressure ventilator.
GENERAL RESULTS: The ventilator, using a driving pressure of 10 mmHg gives an approximately normal tidal volume. Normally of course, the driving force is provided by expansion of the chest, creating a negative pressure in the intrapleural space, just the oppposite of a positive pressure ventilator.
SHORTCOMINGS/GENERAL COMMENTS: 1. Air is assumed incompressible. The maximum error with a 10 mmHg driving force is only 10/760 or 1.3%. 2. This is a mechanical model and there is no gas exchange in the model.
KEY WORDS: lung compliance, resistance, RC circuit, lung mechanics, airflow in bronchus, tidal volume, positive pressure ventilation, airway, PV curves, bronchus, bronchiole, alveolus
REFERENCES: M.G. Levitsky, Pulmonary Physiology, Sixth Edition, McGraw Hill, 2003.
V.C. Rideout, Mathematical and Computer Modeling of Physiological Systems, Prentice Hall, 1991, p137-143
REVISION HISTORY: Original Author: Feng Gao Date: 10/06/08 Revised by : BEJ Date: 21/Apr/10 Revision: 1) Update Format